A glycan

[Properties]
Mass: 529.5
Composition: (Gal)1 (GlcNAc)1 (LFuc)1

[Classification]
Blood groups and carbohydrate antigens [br08110.html] > Lewis blood group
Glycan epitopes [br08111.html]

The glycan described above: Lewis a antigen
KEGG glycan G00250
Also called: (Gal)1 (GlcNAc)1 (LFuc)1

[Cross-references]
CCSD
:
367
2438
2439
3489
3522
3539
4539
6381
7762
8902
8911
9245
9272
10050
10057
10625
10635
10755
11173
13782
14313
14645
14646
14781
14783
14791
14880
15302
15305
15307
17269
17880
19155
23575
24420
25221
25241
25877
27622
27638
28539
28575
28585
29469
29558
30017
31046
32808
32872
33526
33966
34673
34705
34787
34797
34845
34939
34977
34980
35699
35732
35765
36251
36285
36812
36881
36905
36918
36938
37329
38097
38307
38644
41591
42684
42749
42787
42870
42931
43456
43742
43876
44016
44218
44372
44455
44892
45123
45893
45952
45956
46188
46198
46449
46558
46926
46927
47070
47456
47805
47857
48232
48382
49268
49347
49517
49586
50461
50528
50529
GlyTouCan:
G00047MO
JCGGDB:
JCGG-STR009279
